Equation: (2R)-3-phospho-glyceroyl phosphate + alpha-D-glucose 1-phosphate = alpha-D-glucose 1,6-bisphosphate + (2R)-3-phosphoglycerate + H(+)
Participants:
- (2R)-3-phospho-glyceroyl phosphate [3-phosphonato-D-glyceroyl phosphate(4−)]: CHEBI:57604; formula C3H4O10P2, charge -4; SMILES O=C(OP(=O)([O-])[O-])[C@H](O)COP(=O)([O-])[O-]
- alpha-D-glucose 1-phosphate [α-D-glucose 1-phosphate(2−)]: CHEBI:58601; formula C6H11O9P, charge -2; SMILES O=P([O-])([O-])O[C@H]1O[C@H](CO)[C@@H](O)[C@H](O)[C@H]1O
- alpha-D-glucose 1,6-bisphosphate [α-D-glucose 1,6-bisphosphate(4−)]: CHEBI:58392; formula C6H10O12P2, charge -4; SMILES O=P([O-])([O-])OC[C@H]1O[C@H](OP(=O)([O-])[O-])[C@H](O)[C@@H](O)[C@@H]1O
- (2R)-3-phosphoglycerate [3-phosphonato-D-glycerate(3−)]: CHEBI:58272; formula C3H4O7P, charge -3; SMILES O=C([O-])[C@H](O)COP(=O)([O-])[O-]
- H(+) [hydron]: CHEBI:15378; formula H, charge 1; SMILES [H+]
Reaction SMILES (left to right): O=C(OP(=O)([O-])[O-])[C@H](O)COP(=O)([O-])[O-].O=P([O-])([O-])O[C@H]1O[C@H](CO)[C@@H](O)[C@H](O)[C@H]1O>>O=P([O-])([O-])OC[C@H]1O[C@H](OP(=O)([O-])[O-])[C@H](O)[C@@H](O)[C@@H]1O.O=C([O-])[C@H](O)COP(=O)([O-])[O-].[H+]
Status: approved, chemically balanced.

Enzymes curated in Swiss-Prot (3 proteins, 3 organisms):
- Homo sapiens (Human): PGM2L1 (Q6PCE3; physiological direction left-to-right; experimental; PMID:17804405, PMID:18927083)
- Mus musculus (Mouse): Pgm2l1 (Q8CAA7; physiological direction left-to-right; by similarity)
- Pongo abelii (Sumatran orangutan) (Pongo pygmaeus abelii): PGM2L1 (Q5R979; physiological direction left-to-right; by similarity)

Literature: PMID:235548, PMID:670163, PMID:17804405

Enzyme classification: EC 2.7.1.106, glucose-1,6-bisphosphate synthase
Gene Ontology function: GO:0047933 glucose-1,6-bisphosphate synthase activity
Cross-references: MetaCyc GLUCOSE-16-BISPHOSPHATE-SYNTHASE-RXN; KEGG R01660
Rhea entry RHEA:16769.
